MNXR174024: 1-alkenylglycerophosphocholine O-acyltransferase

Reaction: ACYL-COA + a 1-(1-alkenyl)-sn-glycero-3-phosphocholine = CoA + 1-O-(alk-1-enyl)-2-O-acyl-sn-glycero-3-phosphocholine
Not balanced or not checked.
Compounds:
- ACYL-COA (MNXM491059; seedM:cpd22234), C22H31N7O17P3S*, charge -4, SMILES [*]C(=O)SCCNC(=O)CCNC(=O)[C@H](O)C(C)(C)COP(=O)([O-])OP(=O)([O-])OC[C@H]1O[C@@H](N2C=NC3=C(N)N=CN=C32)[C@H](O)[C@@H]1OP(=O)([O-])[O-]
- a 1-(1-alkenyl)-sn-glycero-3-phosphocholine (MNXM730074; metacycM:CPD-563), C10H21NO6P*, charge 0, SMILES [*]/C=C/OC[C@@H](O)COP(=O)([O-])OCC[N+](C)(C)C
- CoA (MNXM727276; chebi:57287), C21H32N7O16P3S, charge -4, SMILES CC(C)(COP(=O)([O-])OP(=O)([O-])OC[C@H]1O[C@@H](N2C=NC3=C2N=CN=C3N)[C@H](O)[C@@H]1OP(=O)([O-])[O-])[C@@H](O)C(=O)NCCC(=O)NCCS
- 1-O-(alk-1-enyl)-2-O-acyl-sn-glycero-3-phosphocholine (MNXM730343; chebi:17810), C11H20NO7P*2, charge 0, SMILES [*]/C=C/OC[C@H](COP(=O)([O-])OCC[N+](C)(C)C)OC([*])=O
EC numbers: 2.3.1.104 (Transferred entry: 2.3.1.25); 2.3.1.25 (plasmalogen synthase)

The same reaction in each source database:
- ModelSEED rxn17448 (1-alkenylglycerophosphocholine O-acyltransferase; 2.3.1.104-RXN.c; acyl-CoA:1-alkenylglycerophosphocholine O-acyltransferase): 1-Alkenylglycerophosphocholine + ACYL-COA = CoA + PLASMENYLCHOLINE
